Organism: Streptococcus pneumoniae serotype 2 (strain D39 / NCTC 7466)

Member: Beta-ketoacyl-[acyl-carrier-protein] synthase III, gene fabH (SPD_0380), UniProt Q04M58, EC 2.3.1.180
  malonyl-[ACP] + acetyl-CoA + H(+) = 3-oxobutanoyl-[ACP] + CO2 + CoA [RHEA:12080]
  Location: Cytoplasm
  Function: Catalyzes the condensation reaction of fatty acid synthesis by the addition to an acyl acceptor of two carbons from malonyl-ACP. Catalyzes the first condensation reaction which initiates fatty acid synthesis and may therefore play a role in governing the total rate of fatty acid production. Possesses both acetoacetyl-ACP synthase and acetyl transacylase activities. Its substrate specificity determines the biosynthesis of branched-chain and/or straight-chain of fatty acids.
  Evidence for the pathway: by sequence model

Pathway: fatty acid biosynthesis (lipid metabolism) in Streptococcus pneumoniae serotype 2 (strain D39 / NCTC 7466).
